# Cabozantinib (USAN)
KEGG drug D10062
Also called: Cabometyx (TN); Cometriq (TN)

[Properties]
  Formula: C28H24FN3O5
  Exact mass: 501.1700
  Mol weight: 501.50

[Efficacy]
  Antineoplastic, Receptor tyrosine kinase inhibitor

[Targets]
  VEGFR2 (KDR)
  MET
  AXL

[Pathways of the targets]
  MAPK signaling pathway (hsa04010)
  Ras signaling pathway (hsa04014)
  PI3K-Akt signaling pathway (hsa04151)
  VEGF signaling pathway (hsa04370)
  Pathways in cancer (hsa05200)

[Interactions]
  Drug interaction

[Class]
  Antineoplastic
  DG01918  Tyrosine kinase inhibitor
  DG01917  Receptor tyrosine kinase inhibitor

[Classification]
  Anatomical Therapeutic Chemical (ATC) classification > L ANTINEOPLASTIC AND IMMUNOMODULATING AGENTS > L01 ANTINEOPLASTIC AGENTS > L01E PROTEIN KINASE INHIBITORS > L01EX Other protein kinase inhibitors > L01EX07 Cabozantinib
  Drug groups > Antineoplastic > DG01918  Tyrosine kinase inhibitor > DG01917  Receptor tyrosine kinase inhibitor > DG01670  Cabozantinib
  Target-based classification of drugs > Protein kinases > Receptor tyrosine kinases (RTK) > VEGFR family > VEGFR2 (KDR)
  Target-based classification of drugs > Protein kinases > Receptor tyrosine kinases (RTK) > MET family > MET
  Target-based classification of drugs > Protein kinases > Receptor tyrosine kinases (RTK) > AXL family > AXL
  New drug approvals in Europe [br08329.html] > European public assessment reports (EPAR) authorised medicine

[Comment]
  Treatment of medullary thyroid carcinoma
  ATC code: L01EX07
  Chemical structure group: DG01670
  Product (DG01670): D10095<JP/US>

[Cross-references]
  CAS: 849217-68-1
  PubChem: 135626782
  LigandBox: D10062
